Curated chemical-gene interactions, Comparative Toxicogenomics Database
Organism: Homo sapiens

The compound results in increased expression of mRNA:
- PPARGC1A (PMID 23056435)

Interactions in context:
- the compound inhibits the reaction [TGFB1 protein results in increased expression of COL1A1 mRNA] (PMID 27936102)
- DAGLA protein results in increased metabolism of the compound (PMID 18657971)
- DAGLB protein results in increased metabolism of the compound (PMID 18657971)
- DGKE protein results in increased phosphorylation of the compound (PMID 17455907)
- TRPM6 protein affects the reaction [the compound results in increased transport of Barium] (PMID 11988098)
- TRPM6 protein affects the reaction [the compound results in increased transport of Calcium] (PMID 11988098)

Effects on cell and tissue processes:
- [shuanghuang shengbai affects acylglycerol metabolic process] which affects the abundance of the compound, in Lung, Cell Line, Tumor, Serum (PMID 36933457)

Compound: 1-stearoyl-2-arachidonoylglycerol (MeSH C075809)
